Organism: Pseudomonas aeruginosa PAO1
Location: Cytoplasmic Membrane
General function: sodium-dependent phosphate transport
Specific function: sodium-dependent phosphate transmembrane transporter activity

Gene Ontology:
Component: membrane
Function: sodium-dependent phosphate transmembrane transporter activity
Process: sodium-dependent phosphate transport

Protein: hypothetical protein (PA4822)